MNXR167834: reaction in the MetaNetX namespace

Reaction: dTDP-2,3,6-trideoxy-3-C-methyl-4-O-methyl-3-nitroso-beta-L-arabino-hexopyranose + AH2 + O2 = dTDP-beta-L-evernitrose + A + H2O
Not balanced or not checked.
Compounds:
- dTDP-2,3,6-trideoxy-3-C-methyl-4-O-methyl-3-nitroso-beta-L-arabino-hexopyranose (MNXM1100371; chebi:77142), C18H27N3O14P2, charge -2, SMILES CO[C@H]1[C@H](C)O[C@H](OP(=O)([O-])OP(=O)([O-])OC[C@H]2O[C@@H](N3C=C(C)C(=O)NC3=O)C[C@@H]2O)C[C@]1(C)N=O
- AH2 (MNXM1105763; chebi:17499), H4*, charge 0, SMILES [H][*]([H])([H])[H]
- O2 (MNXM735438; chebi:15379), O2, charge 0, SMILES O=O
- dTDP-beta-L-evernitrose (MNXM1100768; chebi:77141), C18H27N3O15P2, charge -2, SMILES CO[C@H]1[C@H](C)O[C@H](OP(=O)([O-])OP(=O)([O-])OC[C@H]2O[C@@H](N3C=C(C)C(=O)NC3=O)C[C@@H]2O)C[C@]1(C)[N+](=O)[O-]
- A (MNXM35; chebi:13193), H4*, charge 0, SMILES [H][*]([H])([H])[H]
- H2O (WATER; mnx:WATER), H2O, charge 0, SMILES [H]O[H]

The same reaction in each source database:
- Rhea 40567: dTDP-2,3,6-trideoxy-3-C-methyl-4-O-methyl-3-nitroso-beta-L-arabino-hexopyranose + AH2 + O2 = dTDP-beta-L-evernitrose + A + H2O
